# pilus assembly protein HofO
KEGG ortholog K12290
Symbol: hofO

Functional classification
  KEGG Orthology (KO) > Brite Hierarchies > Protein families: signaling and cellular processes > Secretion system
  Secretion system > Type II secretion system > Type IVa pilus homolog protein

Genes in model organisms
  Escherichia coli K-12 MG1655: hofO

References
  Palchevskiy V and Finkel SE. Escherichia coli competence gene homologs are essential for competitive fitness and the use of DNA as a nutrient. J Bacteriol 188:3902-10 (2006) doi:10.1128/JB.01974-05
